Pathway figure: Hydroxylases involved in terpenoid biosynthesis: a review
Paper: Hydroxylases involved in terpenoid biosynthesis: a review. Zihan Zhang, et al. Bioresour Bioprocess. 2023 Dec;10(1):39. PMC10992849, F1

Caption: Proposed biosynthetic pathway of tabersonine-derived alkaloids (vindoline and 19-O-acetylhoerhammericine) in C. roseus
